Pathway figure: Mitogen-activated protein kinase (MAPK)/ extracellular signal-regulated kinase (ERK) pathway crosstalk, downstream effects, and inhibitors currently being trialled in pancreatic cancer treatment
Paper: The State-of-the-Art of Phase II/III Clinical Trials for Targeted Pancreatic Cancer Therapies. Andres Garcia-Sampedro, et al. J Clin Med. 2021 Feb;10(4):566. PMC7913382, F5
Text mining of the figure suggests these Homo sapiens genes: EGF, EGFR, GRB2, STAT3, KRAS
